DMBX1 (diencephalon/mesencephalon homeobox 1)
Homo sapiens, CollecTRI2

Regulator class: DNA-binding transcription factor
Content: signed links from curated resources and from text mining of abstracts (ExTRI2); counts in brackets are statements of an increase or a decrease

Activated targets (7):
- ASPH (aspartate beta-hydroxylase): ExTRI2; PMID 19475691
- FZD7 (frizzled class receptor 7): ExTRI2; PMID 19475691
- HCRT (hypocretin neuropeptide precursor): ExTRI2; PMID 23904672
- IGF2 (insulin like growth factor 2): ExTRI2; PMID 19475691
- LPAR4 (lysophosphatidic acid receptor 4): ExTRI2; PMID 30804442
- PCNA (proliferating cell nuclear antigen): ExTRI2; PMID 19475691
- WNT3 (Wnt family member 3): ExTRI2; PMID 19475691

Repressed targets (3):
- FOS (Fos proto-oncogene, AP-1 transcription factor subunit): ExTRI2; PMID 26505115
- OTX2 (orthodenticle homeobox 2): ExTRI2; PMID 33988253
- CDKN1A (cyclin dependent kinase inhibitor 1A): ExTRI2 (0 up, 3 down); PMID 30928384

Targets with no sign in the literature, given a positive sign by the database's default rules (4):
- CDH2 (cadherin 2): ExTRI2; PMID 33524552
- VIM (vimentin): ExTRI2; PMID 33524552
- CDH1 (cadherin 1): ExTRI2; PMID 33524552
- RHO (rhodopsin): GEREDB; PMID 15558464
